Ortholog: solute carrier family 44 (choline transporter-like protein), member 2/4/5
KEGG ortholog K15377
Symbol: SLC44A2_4_5

[Pathways]
  Choline metabolism in cancer (map05231)

[Diseases]
  Deafness, autosomal dominant (H00604)

[Functional classification]
  KEGG Orthology (KO) > Brite Hierarchies > Protein families: signaling and cellular processes > Transporters
  KEGG Orthology (KO) > Brite Hierarchies > Protein families: signaling and cellular processes > Exosome
  Transporters > Solute carrier family (SLC) > SLC44: Choline-like transporter
  Exosome > Exosomal proteins > Exosomal proteins of bladder cancer cells

[Genes in model organisms]
  Homo sapiens (human): SLC44A5, SLC44A2, SLC44A4
  Mus musculus (house mouse): Slc44a5, Slc44a2, Slc44a4
  Drosophila melanogaster (fruit fly): Ctl2
  Caenorhabditis elegans (nematode): chtl-1
  Arabidopsis thaliana (thale cress): AT3G15380
  Rattus norvegicus (rat): Slc44a4, Slc44a2, Slc44a5
  Danio rerio (zebrafish): zgc:63569, slc44a2, slc44a4, slc44a5b, slc44a5a
  Oryza sativa japonica (Japanese rice): 4337431, 4337433

[Cross-references]
  GO: 0015220
  TC: 2.A.92.1

[References]
  Michel V et al. Choline transport for phospholipid synthesis. Exp Biol Med (Maywood) 231:490-504 (2006) doi:10.1177/153537020623100503
  Traiffort E et al. The choline transporter-like family SLC44: properties and roles in human diseases. Mol Aspects Med 34:646-54 (2013) doi:10.1016/j.mam.2012.10.011
